# NADP-reducing hydrogenase subunit HndA
KEGG ortholog K18330
Symbol: hndA
EC: 1.12.1.3

[Functional classification]
  KEGG Orthology (KO) > Not Included in Pathway or Brite > Unclassified: metabolism > Enzymes with EC numbers
  Enzymes > 1. Oxidoreductases > 1.12  Acting on hydrogen as donor > 1.12.1  With NAD+ or NADP+ as acceptor > 1.12.1.3  hydrogen dehydrogenase (NADP+)

[Cross-references]
  COG: COG1905
  GO: 0050583

[References]
  de Luca G et al. The NADP-reducing hydrogenase of Desulfovibrio fructosovorans: evidence for a native complex with hydrogen-dependent methyl-viologen-reducing activity. Biochem Biophys Res Commun 248:591-6 (1998) PMID:9703971
  Malki S et al. Characterization of an operon encoding an NADP-reducing hydrogenase in Desulfovibrio fructosovorans. J Bacteriol 177:2628-36 (1995) PMID:7751270
